# ITGA7
Organism: Homo sapiens
Protein name: Integrin alpha-7

Ligands in cell-cell communication lists:
- TNC (Tenascin): listed by CellTalkDB, Cellinker (via LIANA), ConnectomeDB2025, EMBRACE (via LIANA), LIANA consensus, LRdb, NicheNet v1, NicheNet v2, OmniPath ligrecextra, Ramilowski 2015, connectomeDB2020, iTALK; secreted ligand; inferred from the human pair; literature supported; predicted; stimulation; PMID 14715956
- LAMA1 (Laminin subunit alpha-1): listed by CellTalkDB, ConnectomeDB2025, EMBRACE (via LIANA), HPMR (via LIANA), LRdb, NicheNet v1, NicheNet v2, OmniPath ligrecextra, Ramilowski 2015, connectomeDB2020, iTALK; secreted ligand; literature supported; stimulation; PMID 11278916, 16413178
- LAMA2 (Laminin subunit alpha-2): listed by CellTalkDB, ConnectomeDB2025, EMBRACE (via LIANA), LRdb, NicheNet v1, NicheNet v2, OmniPath ligrecextra, Ramilowski 2015, connectomeDB2020, iTALK; secreted ligand; literature supported; stimulation; PMID 11278916, 16413178
- LAMB1 (Laminin subunit beta-1): listed by CellTalkDB, ConnectomeDB2025, EMBRACE (via LIANA), LRdb, NicheNet v1, NicheNet v2, OmniPath ligrecextra, Ramilowski 2015, iTALK; putative; predicted; stimulation; PMID 32196115, 11278916, 16413178, 1839357
- LAMC1 (Laminin subunit gamma-1): listed by CellTalkDB, ConnectomeDB2025, EMBRACE (via LIANA), LRdb, NicheNet v2, OmniPath ligrecextra, Ramilowski 2015, iTALK; putative; stimulation; PMID 32196115, 11278916, 16413178
- DUSP18 (Dual specificity protein phosphatase 18): listed by LRdb, NicheNet v1, NicheNet v2, OmniPath ligrecextra, iTALK; stimulation
- COMP (Cartilage oligomeric matrix protein): listed by Cellinker (via LIANA), ConnectomeDB2025, NicheNet v2; inferred from the human pair; PMID 20019333
- LAMB2 (Laminin subunit beta-2): listed by ConnectomeDB2025, NicheNet v1; predicted; PMID 16413178
- LAMC3 (Laminin subunit gamma-3): listed by NicheNet v1, NicheNet v2
- ITGB1 (Integrin beta-1): listed by NicheNet v1; predicted
- LAMA5 (Laminin subunit alpha-5): listed by ConnectomeDB2025; PMID 16413178
- TGFBI (Transforming growth factor-beta-induced protein ig-h3): listed by NicheNet v2
- TIMP3 (Metalloproteinase inhibitor 3): listed by ConnectomeDB2025; PMID 23830872
- TNFSF13B (Tumor necrosis factor ligand superfamily member 13B): listed by NicheNet v1; predicted